EC 3.4.21.26: prolyl oligopeptidase (BRENDA) (part 4 of 10)

Jarho, E.M.; Venaelaeinen, J.I.; Poutiainen, S.; Leskinen, H.; Vepsaelaeinen, J.; Christiaans, J.A.; Forsberg, M.M.; Maennistoe, P.T.; Wallen, E.A. 2(S)-(Cycloalk-1-enecarbonyl)-1-(4-phenyl-butanoyl)pyrrolidines and 2(S)-(aroyl)-1-(4-phenylbutanoyl)pyrrolidines as prolyl oligopeptidase inhibitors (2007), Bioorg. Med. Chem., 15, 2024-2031.
Organisms: Sus scrofa
Substrates and products: POP is a proline-specific peptidase that hydrolyzes oligopeptides after prolyl residues, the S1 binding site of POP has evolved to fit the pyrrolidine ring of an L-prolyl residue; N-succinyl-Gly-Pro-7-amido-4-methylcoumarin + H2O -> N-succinyl-Gly-Pro + 7-amino-4-methylcoumarin
Inhibitors (-): 1-(4-phenylbutanoyl)-2(S)-(pyridine-2-carbonyl)pyrrolidine; 1-(4-phenylbutanoyl)-2(S)-(thiophene-2-carbonyl)pyrrolidin; 1-(cyclopent-1-enecarbonyl)-D-proline benzylamide; 1-(cyclopent-1-enecarbonyl)-L-proline benzylamide; 1-(cyclopent-1-enecarbonyl)-L-proline phenethylamide; 2(S)-(aroyl)-1-(4-phenylbutanoyl)pyrrolidines; 2(S)-(cycloalk-1-enecarbonyl)-1-(4-phenyl-butanoyl)pyrrolidines; 2(S)-(cyclohex-1-enecarbonyl)-1-(4-phenylbutanoyl)pyrrolidine; 2(S)-(cyclopent-1-enecarbonyl)-1-(4-phenylbutanoyl)pyrrolidine; 2(S)-(furan-2-carbonyl)-1-(4-phenylbutanoyl)pyrrolidine; inhibitor synthesis, overview; SUAM-1221
IC50: 0.000003 mM for 2(S)-(cyclopent-1-enecarbonyl)-1-(4-phenylbutanoyl)pyrrolidine (pH 7.0, 30°C); 0.000003 mM for 1-(4-phenylbutanoyl)-2(S)-(thiophene-2-carbonyl)pyrrolidin (pH 7.0, 30°C); 0.0000052 mM for 2(S)-(furan-2-carbonyl)-1-(4-phenylbutanoyl)pyrrolidine (pH 7.0, 30°C); 0.000059 mM for 2(S)-(cyclohex-1-enecarbonyl)-1-(4-phenylbutanoyl)pyrrolidine (pH 7.0, 30°C); 0.0001 mM for 1-(cyclopent-1-enecarbonyl)-L-proline phenethylamide (pH 7.0, 30°C); 0.00021 mM for 1-(cyclopent-1-enecarbonyl)-L-proline benzylamide (pH 7.0, 30°C); 0.00051 mM for 1-(4-phenylbutanoyl)-2(S)-(pyridine-2-carbonyl)pyrrolidine (pH 7.0, 30°C); 0.044 mM for 1-(cyclopent-1-enecarbonyl)-D-proline benzylamide (pH 7.0, 30°C)
Localisation: cytosol
Source tissue: brain
pH optimum: 7 (assay at)
Temperature optimum: 30 °C (assay at)
Names used: POP

Krupina, N.A.; Zolotov, N.N.; Bogdanova, N.G.; Orlova, I.N.; Khlebnikova, N.N.; Kryzhanovskii, G.N. Activities of prolyl endopeptidase and dipeptidyl peptidase IV in brain structures of rats with dopamine deficiency-dependent MPTP-induced depressive syndrome (2006), Bull. Exp. Biol. Med., 142, 554-556.
Organisms: Rattus norvegicus
Protein: male Wistar rats
Natural substrates and products: the enzyme in the brain dopaminergix system is involved in the pathogenesis of doamine deficiency-dependent depressive states, and is activated in association with development of MPTP-induced depressive syndrome in the brain frontal cortex, overview
Source tissue: brain; frontal cortex; hypothalamus; striatum
Names used: prolyl endopeptidase

Rea, D.; Fueloep, V. Structure-function properties of prolyl oligopeptidase family enzymes (2006), Cell Biochem. Biophys., 44, 349-365.
Organisms: Homo sapiens, Myxococcus xanthus, Pyrococcus furiosus, Trypanosoma cruzi, Novosphingobium capsulatum
Protein: Q9ZNM8 [Novosphingobium capsulatum]
Reaction and mechanism: Hydrolysis of --Pro-/- and to a lesser extent --Ala-/- in oligopeptides (catalytic mechanism, structure-function relationship, the enzyme contains a Ser-Asp-His catalytic triad, substrate specificity and binding structure,overview) [Homo sapiens, Pyrococcus furiosus, Trypanosoma cruzi, Myxococcus xanthus, Novosphingobium capsulatum]
Natural substrates and products: Collagen + H2O -> ? (the pathogen POP degrades host collagen and fibronectin, facilitating cell invasion, selective inhibitors for trypanosome POP block parasite entry into cells) [Trypanosoma cruzi]; Fibronectin + H2O -> ? (the pathogen POP degrades host collagen and fibronectin, facilitating cell invasion, selective inhibitors for trypanosome POP block parasite entry into cells) [Trypanosoma cruzi]; POP activity levels are lowered in different stages of depression, whereas activity is increased in patients with mania and schizophrenia, the antidepressant fluoxetine and the antimanic drug valproic acid both restore POP activity to normal levels [Homo sapiens]
Substrates and products: Collagen + H2O -> ? (host-derived substrate) [Trypanosoma cruzi]; Fibronectin + H2O -> ? (host-derived substrate) [Trypanosoma cruzi]; the enzyme cleaves the peptide bond on the C-terminal side of proline in peptides up to approx 30 residues, and hydrolyse several peptide hormones and neuropeptides in vitro [Homo sapiens]; the enzyme cleaves the peptide bond on the C-terminal side of proline in peptides up to approx 30 residues, substrate entry into the active site cavity, substrate-binding structure and mechanism, general acid/base catalysis is the rate-limiting step, overview [Pyrococcus furiosus]; the enzyme cleaves the peptide bond on the C-terminal side of proline in peptides up to approx 30 residues, substrate entry into the active site cavity, substrate-binding structure and mechanism, overview [Trypanosoma cruzi, Myxococcus xanthus]; the enzyme cleaves the peptide bond on the C-terminal side of proline in peptides up to approx 30 residues, substrate entry into the active site cavity, substrate-binding structure and mechanism, the loops connecting the peptidase and propeller domains act like a hinge, holding the structure together as the domains move apart, creating a large opening, overview [Novosphingobium capsulatum]
Inhibitors (-): benzyloxycarbonyl-proline-prolinal (specific inhibition) [Homo sapiens, Myxococcus xanthus, Novosphingobium capsulatum, Pyrococcus furiosus, Trypanosoma cruzi]; fluoxetine (an antidepressant) [Homo sapiens]; inhibitor binding structure [Myxococcus xanthus]; Valproic acid (an antimanic drug) [Homo sapiens]
Localisation: extracellular (secreted enzyme) [Trypanosoma cruzi]
Crystal structure: enzyme in open conformation [Novosphingobium capsulatum]; enzyme with bound inhibitor [Myxococcus xanthus]
Names used: the enzyme is a member of the prolyl oligopeptidase family, subfamily S9a [Homo sapiens, Pyrococcus furiosus, Trypanosoma cruzi, Myxococcus xanthus, Novosphingobium capsulatum]; POP [Homo sapiens, Pyrococcus furiosus, Trypanosoma cruzi, Myxococcus xanthus, Novosphingobium capsulatum]

Gass, J.; Khosla, C. Prolyl endopeptidases (2007), Cell. Mol. Life Sci., 64, 345-355.
Organisms: Dictyostelium discoideum, Elizabethkingia meningoseptica, Homo sapiens, Mus musculus, Myxococcus xanthus, Novosphingobium capsulatum, Pyrococcus furiosus, Rattus norvegicus, Sus scrofa
Reaction and mechanism: Hydrolysis of --Pro-/- and to a lesser extent --Ala-/- in oligopeptides (the catalytic triad Ser, Asp, His is located in a large cavity at the interface of the two domains, the serine residue is located on what is called a nucleophile elbow, at the tip of a very sharp turn, it is surrounded by several small residues that provide relatively little steric hindrance) [Mus musculus, Homo sapiens, Rattus norvegicus, Sus scrofa, Pyrococcus furiosus, Dictyostelium discoideum, Myxococcus xanthus, Elizabethkingia meningoseptica, Novosphingobium capsulatum]
Natural substrates and products: alpha-melanocyte-stimulating hormone + H2O -> ? [Rattus norvegicus]; arginine-vasopressin + H2O -> ? [Mus musculus, Homo sapiens, Rattus norvegicus, Sus scrofa]; the enzyme is involved with the inactivation of regulatory neuropeptides [Rattus norvegicus]; the enzyme is involved with the inactivation of regulatory neuropeptides, enzyme activity is correlated to an increase in protein secretion, suggesting that the enzyme may be involved in regulating secretory processes [Homo sapiens]; Substance P + H2O -> ? [Mus musculus, Homo sapiens, Rattus norvegicus, Sus scrofa]
Substrates and products: gluten + H2O -> ? [Myxococcus xanthus, Elizabethkingia meningoseptica, Novosphingobium capsulatum]; substrate specificity, overview, the enzyme hydrolyzes the peptide bond on the carboxyl side of internal proline residues of oligopeptide substrates with up to 30 amino acids, the S2' subsite had the highest specificity of the S1'-S3' subsites, this subsite prefers Pro residues, followed by Leu, Met, Phe, and Ala residues, the S1' subsite has lower specificity than the S2', with the strongest preference for hydrophobic, e.g. Leu, and aromatic, e.g. Phe, residues, and the greatest discrimination against Pro residues [Elizabethkingia meningoseptica]; the enzyme hydrolyzes the peptide bond on the carboxyl side of internal proline residues of oligopeptide substrates with up to 30 amino acids, substrate specificity, overview [Mus musculus, Homo sapiens, Rattus norvegicus, Sus scrofa, Pyrococcus furiosus, Dictyostelium discoideum, Myxococcus xanthus, Novosphingobium capsulatum]; N-carbobenzyloxy-Ala-Pro-2-naphthylamide + H2O -> N-carbobenzyloxy-Ala-Pro + 2-naphthylamine [Mus musculus, Homo sapiens, Rattus norvegicus]; N-succinyl-glycyl-proline-4-methylcoumarin-7-amide + H2O -> N-succinyl-glycyl-proline + 7-amino-4-methylcoumarin [Mus musculus, Homo sapiens, Rattus norvegicus]
Inhibitors (-): lithium (reverses the effect of the drugs) [Dictyostelium discoideum]; S 17092 (selective enzyme inhibitor, pharmacodynamics and pharmacokinetics, overview) [Homo sapiens, Mus musculus, Rattus norvegicus]; Valproic acid (reverses the effect of the drugs) [Dictyostelium discoideum]; Z-Pro-prolinal (a transition state analog inhibitor, binding structure) [Myxococcus xanthus, Novosphingobium capsulatum]
Ki: 0.000001 mM for S 17092 (extracellular enzyme) [Homo sapiens]; 0.00003 mM for S 17092 (intracellular enzyme) [Homo sapiens]
Localisation: cytosol [Homo sapiens, Rattus norvegicus]; the highest levels in particulate fractions in the synaptosomal and the myelin fractions [Rattus norvegicus]; the highest levels in particulate fractions in the synaptosomal and the myelin fractions with a a fibrillary, cytoskeleton-like distribution, the enzyme is co-localized with tubulin and is a binding partner of tubulin, overview [Homo sapiens]; perinuclear space [Homo sapiens]; synaptosome [Homo sapiens, Rattus norvegicus]
Source tissue: brain [Mus musculus, Rattus norvegicus, Sus scrofa]; brain (highest enzyme activity in the brain cortex, and lowest in the cerebellum) [Homo sapiens]; brain cortex [Homo sapiens]; central nervous system [Rattus norvegicus]; cerebellum [Homo sapiens]; cerebral cortex [Rattus norvegicus]; glioma cell [Homo sapiens]; HEK-293 cell [Homo sapiens]; hippocampus [Rattus norvegicus]; kidney [Mus musculus, Homo sapiens, Rattus norvegicus, Sus scrofa]; liver [Mus musculus, Homo sapiens, Rattus norvegicus, Sus scrofa]; lung [Mus musculus, Homo sapiens, Rattus norvegicus, Sus scrofa]; medulla oblongata [Rattus norvegicus]; tissue distribution analysis [Mus musculus, Rattus norvegicus]; tissue distribution analysis, no activity in the urine [Homo sapiens]; muscle [Mus musculus, Homo sapiens, Rattus norvegicus, Sus scrofa]; neuroblastoma cell [Homo sapiens]; pituitary gland [Rattus norvegicus]; saliva [Homo sapiens]; semen [Homo sapiens]; serum [Homo sapiens]; skeletal muscle [Mus musculus, Homo sapiens, Rattus norvegicus, Sus scrofa]; submandibular gland [Mus musculus, Homo sapiens, Rattus norvegicus, Sus scrofa]; testis [Mus musculus, Homo sapiens, Rattus norvegicus, Sus scrofa]
Post-translational modification: proteolytic modification (limited proteolysis of the porcine enzyme with trypsin reveals a cleavage site at the Lys196-Ser197 bond in the flexible loop region of the propeller domain that interacts with the catalytic domain) [Sus scrofa]
Variants: by using directed evolution techniques, the thermostability of the enzyme from Flavobacterium meningosepticum is improved by 1200fold, measured at 60°C, the thermostable enzyme contains 12 individual mutations, many of which are located near the N and C termini of the enzyme [Elizabethkingia meningoseptica]; kinetic analysis of selected enzyme mutants [Myxococcus xanthus]; knockout mutation reverses the effect of the drugs, the mutants show elevated levels of multiple inositol polyphosphate phosphatase, MIPP, activity [Dictyostelium discoideum]
Subunits: x * 71000 [Pyrococcus furiosus]; tertiary structure, overview, the enzyme has a two-domain structure whose unique seven-blade beta-propeller domain works with the catalytic domain, mechanism for peptide entry between the two domains, overview [Myxococcus xanthus, Novosphingobium capsulatum]; the enzyme has a two-domain structure whose unique seven-blade beta-propeller domain works with the catalytic domain, mechanism for peptide entry between the two domains, overview [Mus musculus, Homo sapiens, Rattus norvegicus, Pyrococcus furiosus, Dictyostelium discoideum, Elizabethkingia meningoseptica]; the enzyme has a two-domain structure whose unique seven-blade beta-propeller domain works with the catalytic domain, mechanism for peptide entry between the two domains, the flexible loop region of the propeller domain, residues 192-205, that interacts with the catalytic domain, has the highest flexibility within the enzyme, molecular dynamics analysis, overview [Sus scrofa]
Molecular weight: 71000 Da (x * 71000) [Pyrococcus furiosus]
Temperature optimum: 85-90 °C [Pyrococcus furiosus]
Thermal stability: 4 °C (24 h, stable) [Pyrococcus furiosus]; 37 °C (24 h, stable) [Pyrococcus furiosus]; 85 °C (overnight, remaining activity) [Pyrococcus furiosus]
Stability: the enzyme is quite stable to the pancreatic enzymes, trypsin, chymotrypsin, elastase, and carboxypeptidase A at pH 6.5 and 37°C for 60 min retaining more than 60% of its activity [Elizabethkingia meningoseptica]; the enzyme is quite stable to the pancreatic enzymes, trypsin, chymotrypsin, elastase, and carboxypeptidase A, at upt to 3 mg/ml, at pH 6.5 and 37°C for 60 min retaining more than 60% of its activity [Myxococcus xanthus]
Cloning: individual expression of isolated peptidase domain and catalytic domain [Sus scrofa]
Application: drug development (the enzyme is a pharmacological target for neurological diseases due to its high brain concentration and ability to cleave neuropeptides in vitro) [Homo sapiens]; pharmacology (microbial PEPs are studied as potential therapeutics for celiac sprue, an inflammatory disease of the small intestine triggered by proline-rich gluten) [Pyrococcus furiosus, Myxococcus xanthus, Elizabethkingia meningoseptica, Novosphingobium capsulatum]
Names used: POP [Mus musculus, Homo sapiens, Rattus norvegicus, Sus scrofa, Pyrococcus furiosus, Dictyostelium discoideum, Myxococcus xanthus, Elizabethkingia meningoseptica, Novosphingobium capsulatum]

Brandt, I.; Scharpe, S.; Lambeir, A.M. Suggested functions for prolyl oligopeptidase: a puzzling paradox (2007), Clin. Chim. Acta, 377, 50-61.
Organisms: Elizabethkingia meningoseptica, Homo sapiens, Mus musculus, Rattus norvegicus, Trypanosoma cruzi
Reaction and mechanism: Hydrolysis of --Pro-/- and to a lesser extent --Ala-/- in oligopeptides (the catalytic triad is formed by conserved residues Ser548, Asp631, and His667) [Trypanosoma cruzi]
Natural substrates and products: alpha-melanocyte-stimulating hormone + H2O -> ? [Mus musculus, Homo sapiens, Rattus norvegicus]; collagens + H2O -> ? (in host extracellular matrix) [Trypanosoma cruzi]; Fibronectin + H2O -> ? (in host extracellular matrix) [Trypanosoma cruzi]; gliadins + H2O -> ? (in host gut) [Elizabethkingia meningoseptica]; gonadotropin releasing hormone + H2O -> ? [Mus musculus, Homo sapiens, Rattus norvegicus]; enzyme inhibitors are able to prevent the in vitro invasion of rodent muscle cells by trypomastigotes [Trypanosoma cruzi]; the enzyme induces cleavage of gluten-derived peptides predigested by pepsin and pancreatic enzymes an exhibiting a detoxifying effect in the host's gut [Elizabethkingia meningoseptica]; the enzyme is involved in the phosphoinositide pathway, in formation and processing of amyloid beta-peptide, protein secretion, and in neuronal differentiation and maturation, overview, the enzyme is involved in several diseases, e.g. celiac disease, Alzheimer's diease, Parkinsons's disease, affective disorders, eating disorders, cancer, inflammation, hypertension, and neurodegenarative disorders, overview, enzyme inhibition can improve the retention time when administered before either the acquisition or the retential trial in scopolamine-induced amnesia, enzyme inhibition also positively affects neurodiseases, overview [Rattus norvegicus]; the enzyme is involved in the phosphoinositide pathway, in formation and processing of amyloid beta-peptide, protein secretion, and in neuronal differentiation and maturation, overview, the enzyme is involved in several diseases, e.g. celiac disease, Alzheimer's diease, Parkinsons's disease, affective disorders, eating disorders, cancer, inflammation, hypertension, and neurodegenarative disorders, overview, enzyme inhibition can improve the retention time when administered before either the acquisition or the retential trial in scopolamine-induced amnesia, enzyme inhibition positively affects neurodiseases, overview [Mus musculus]; the enzyme is involved in the phosphoinositide pathway, in formation and processing of amyloid beta-peptide, protein secretion, and in neuronal differentiation and maturation, overview, the enzyme is involved in several diseases, e.g. celiac disease, Alzheimer's diease, Parkinsons's disease, affective disorders, eating disorders, cancer, inflammation, hypertension, and neurodegenarative disorders, overview, enzyme inhibition positively affects neurodiseases, overview [Homo sapiens]; neurotensin + H2O -> ? [Mus musculus, Homo sapiens, Rattus norvegicus]; Substance P + H2O -> ? [Mus musculus, Homo sapiens, Rattus norvegicus]
Substrates and products: collagens + H2O -> ? (mammalian substrate) [Trypanosoma cruzi]; Fibronectin + H2O -> ? (mammalian substrate) [Trypanosoma cruzi]; gliadins + H2O -> ? (mammalian substrate) [Elizabethkingia meningoseptica]; the enzyme shows endopeptidase activity with peptides no longer than 3 amino acids [Mus musculus, Rattus norvegicus]; the enzyme shows endopeptidase activity with peptides no longer than 30 amino acids [Homo sapiens]
Inhibitors (-): JTP-4819 (i.e. (S)-2-[[(S)-2-(hydroxyacetyl)-1-yrrolidinyl]carbonyl]-N-(phenylmethyl)-1-pyrrolidinecarboxamide) [Homo sapiens, Mus musculus]; JTP-4819 (i.e. (S)-2-[[(S)-2-(hydroxyacetyl)-1-yrrolidinyl]carbonyl]-N-(phenylmethyl)-1-pyrrolidinecarboxamide, improves learning deficits in rats with dorsal hippocampal lesions) [Rattus norvegicus]; no inhibition by lithium, carbamazepime, desipramine, fluoxetine, and olanzapine [Homo sapiens, Mus musculus, Rattus norvegicus]; S-17092 (i.e. (2S,3aS,7aS)-1-[[(R,R)-2-phenylcyclopropyl]carbonyl]-2-[(thiazolidin-3-yl)carbonyl] octahydro-1H-indole) [Homo sapiens, Mus musculus, Rattus norvegicus]; Valproic acid [Homo sapiens, Mus musculus, Rattus norvegicus]; ZTTA (i.e. N-benzyloxycarbonyl-thioprolyl-thioprolinal-dimethylacetal) [Homo sapiens, Mus musculus, Rattus norvegicus]
Localisation: extracellular (the enzyme is secreted into host tissues, overview) [Trypanosoma cruzi]
Source tissue: brain [Mus musculus, Homo sapiens, Rattus norvegicus]; epimastigote (low enzyme expression) [Trypanosoma cruzi]; no enzyme in pancreatic/intestinal brush border membranes [Mus musculus, Homo sapiens, Rattus norvegicus]; wide distribution in host tissues, regulated expression during pathogen life cyce, overview [Trypanosoma cruzi]; trypomastigote (high enzyme expression) [Trypanosoma cruzi]
Subunits: x * 78000, about, sequence determination [Trypanosoma cruzi]
Molecular weight: 78000 Da (x * 78000, about, sequence determination) [Trypanosoma cruzi]
Cloning: POP Tc80, DNA and amino acid sequence determination and anaylsis [Trypanosoma cruzi]
Application: drug development (the enzyme is a potential target for therapy of Chagas' disease) [Trypanosoma cruzi]
Names used: POP [Mus musculus, Homo sapiens, Rattus norvegicus, Elizabethkingia meningoseptica]; POP Tc80 [Trypanosoma cruzi]; post-proline cleaving enzyme [Mus musculus, Homo sapiens, Rattus norvegicus, Trypanosoma cruzi, Elizabethkingia meningoseptica]

Olivo, R.A.; Nascimento, N.G.; Teixeira, C.F.; Silveira, P.F. Methotrexate and cyclosporine treatments modify the activities of dipeptidyl peptidase IV and prolyl oligopeptidase in murine macrophages (2008), Clin. Dev. Immunol., 2008, 794050.
Organisms: Mus musculus
Protein: male Swiss strain mice
Natural substrates and products: bradykinin + H2O -> ?; Substance P + H2O -> ?
Substrates and products: benzyloxycarbonyl-Gly-Pro-beta-naphthylamide + H2O -> benzyloxycarbonyl-Gly-Pro + 2-naphthylamine; Gly-Pro-4-methoxy-beta-naphthylamide + H2O -> Gly-Pro + 4-methoxy-beta-naphthylamine
Activators (+): methotrexate
Inhibitors (-): benzyloxycarbonyl-Pro-prolinal; cyclosporine A (the activating effect of methotrexate dominates the inhibitory effect of cyclosporine A)
Localisation: soluble
Source tissue: macrophage
pH optimum: 7.4 (assay at)
Temperature optimum: 37 °C (assay at)
Names used: POP

Szeltner, Z.; Polgar, L. Structure, function and biological relevance of prolyl oligopeptidase (2008), Curr. Protein Pept. Sci., 9, 96-107.
Organisms: Dictyostelium discoideum, Elizabethkingia meningoseptica, Homo sapiens, Mus musculus, Myxococcus xanthus, Novosphingobium capsulatum, Platyrrhini, Pyrococcus furiosus, Rattus norvegicus, Sus scrofa
Reaction and mechanism: Hydrolysis of --Pro-/- and to a lesser extent --Ala-/- in oligopeptides (the catalytic triad Ser554, Asp641, His680 is located at the C-terminus in a large cavity at the interface of the two domains, the serine residue is located on what is called a nucleophile elbow, at the tip of a very sharp turn, it is surrounded by several small residues that provide relatively little steric hindrance, catalytic mechanism, structure-function relationship, overview) [Homo sapiens, Sus scrofa]
Natural substrates and products: arginine-vasopressin + H2O -> ? [Rattus norvegicus]; gluten + H2O -> ? [Pyrococcus furiosus, Myxococcus xanthus, Elizabethkingia meningoseptica, Novosphingobium capsulatum]; gluten peptide + H2O -> ? [Pyrococcus furiosus, Myxococcus xanthus, Elizabethkingia meningoseptica, Novosphingobium capsulatum]; cellular functions, overview [Pyrococcus furiosus, Myxococcus xanthus, Elizabethkingia meningoseptica, Novosphingobium capsulatum]; cellular functions, overview, POP may regulate phosphoinositide signaling, overview [Rattus norvegicus, Sus scrofa, Dictyostelium discoideum, Platyrrhini]; cellular functions, overview, POP may regulate phosphoinositide signaling, overview, the enzyme is involved in Alzheimer's disease with enzyme inhibition leading to a reduction of beta-amyloid peptide, overview [Mus musculus]; cellular functions, overview, POP may regulate phosphoinositide signaling, overview, the enzyme is involved in neuronal degeneration and Alzheimer's disease with enzyme inhibition leading to a reduction of beta-amyloid peptide, overview [Homo sapiens]
Substrates and products: no activity with gluten in celiac sprue patients, substrate specificity with exclusion of peptides with more than 30 amino acids, overview [Homo sapiens, Sus scrofa]; no activity with gluten in celiac sprue rats, substrate specificity with exclusion of peptides with more than 30 amino acids, overview [Rattus norvegicus]; substrate specificity with exclusion of peptides with more than 30 amino acids, overview [Mus musculus, Pyrococcus furiosus, Dictyostelium discoideum, Myxococcus xanthus, Platyrrhini, Elizabethkingia meningoseptica, Novosphingobium capsulatum]; N-succinyl-Gly-Pro-OH + H2O -> ? [Homo sapiens]
Inhibitors (-): ((8'Z)-pentadecenyl)-salicylic acid (a noncompetitive inhibitor isolated from Gingko biloba leaves) [Homo sapiens]; 33mer of gluten-derived peptide [Sus scrofa]; 6-((10'Z)-heptadecenyl)salicylic acid (a noncompetitive inhibitor isolated from Gingko biloba leaves) [Homo sapiens]; caproyl-L-Pro-((2S)-hydroxyacetyl)pyrrolidine [Homo sapiens]; carbamazepine (mechanism, reverses the effect of drugs) [Dictyostelium discoideum]; JTP-4819 (a selective POP inhibitor, physiological effects, overview) [Homo sapiens, Mus musculus, Platyrrhini, Rattus norvegicus, Sus scrofa]; lithium (mechanism, reverses the effect of drugs) [Dictyostelium discoideum]; ONO-1603 [Homo sapiens, Mus musculus, Platyrrhini, Rattus norvegicus, Sus scrofa]; propeptin (a netural inhibitor of POP isolated from Microbispora sp. strain SNA-115) [Elizabethkingia meningoseptica]; S 17092 (physiological effects, overview) [Homo sapiens, Mus musculus, Platyrrhini, Rattus norvegicus, Sus scrofa]; Tyr-Pro-Ile-Pro-Phe (inhibitory peptide isolated from grapes of Cabernet Sauvignon) [Elizabethkingia meningoseptica]; Val-Glu-Ile-Pro-Glu (inhibitory peptide isolated from grapes of Cabernet Sauvignon) [Elizabethkingia meningoseptica]; Valproic acid (mechanism, reverses the effect of drugs) [Dictyostelium discoideum]; Z-Pro-prolinal [Homo sapiens, Mus musculus, Sus scrofa]; Z-Pro-prolinal (physiological effects, overview) [Rattus norvegicus]; Z-thioprolyl-thioprolinal-dimethylacetal (physiological effects, overview) [Rattus norvegicus]
Ki: 0.0008 mM for 6-((10'Z)-heptadecenyl)salicylic acid [Homo sapiens]; 0.00087 mM for ((8'Z)-pentadecenyl)-salicylic acid [Homo sapiens]; 0.278 mM for N-succinyl-Gly-Pro-OH [Homo sapiens]
IC50: 0.00000083 mM for caproyl-L-Pro-((2S)-hydroxyacetyl)pyrrolidine [Homo sapiens]; 0.017 mM for Val-Glu-Ile-Pro-Glu [Elizabethkingia meningoseptica]; 0.0878 mM for Tyr-Pro-Ile-Pro-Phe [Elizabethkingia meningoseptica]
KM: kinetics mechanism [Mus musculus, Homo sapiens, Rattus norvegicus, Sus scrofa, Pyrococcus furiosus, Dictyostelium discoideum, Myxococcus xanthus, Platyrrhini, Elizabethkingia meningoseptica, Novosphingobium capsulatum]
Localisation: cytoskeleton (the enzyme is co-localized with tubulin) [Homo sapiens, Rattus norvegicus]; cytosol [Homo sapiens, Rattus norvegicus]; extracellular [Homo sapiens, Rattus norvegicus]; membrane [Homo sapiens, Rattus norvegicus]; perinuclear space [Homo sapiens, Rattus norvegicus]
Source tissue: brain [Mus musculus, Homo sapiens, Sus scrofa]; brain cortex [Rattus norvegicus]; cerebellum [Rattus norvegicus]; HEK-293 cell [Homo sapiens]; hippocampus [Mus musculus, Homo sapiens, Rattus norvegicus]; no enzyme activity in intestinal brush-border membranes and pancreas [Homo sapiens, Rattus norvegicus]; neuron [Mus musculus, Homo sapiens]; semen [Homo sapiens]; seminal fluid [Homo sapiens]
Application: pharmacology (microbial PEPs are studied as potential therapeutics for celiac sprue, an inflammatory disease of the small intestine triggered by proline-rich gluten) [Pyrococcus furiosus, Myxococcus xanthus, Elizabethkingia meningoseptica, Novosphingobium capsulatum]
Names used: POP [Mus musculus, Homo sapiens, Rattus norvegicus, Sus scrofa, Pyrococcus furiosus, Dictyostelium discoideum, Myxococcus xanthus, Platyrrhini, Elizabethkingia meningoseptica, Novosphingobium capsulatum]

Mitea, C.; Havenaar, R.; Drijfhout, J.W.; Edens, L.; Dekking, L.; Koning, F. Efficient degradation of gluten by a prolyl endoprotease in a gastrointestinal model: implications for coeliac disease (2008), Gut, 57, 25-32.
Organisms: Aspergillus niger
Natural substrates and products: gluten + H2O -> ? (degradation of gluten in the human host's intestinal tract, i.e. stomach, duodenum, jejunum, and ileum); gluten peptides + H2O -> ? (degradation of gluten peptides in the human host's intestinal tract, i.e. stomach, duodenum, jejunum, and ileum)
Substrates and products: benzyloxycarbonyl-Gly-Pro-4-nitroanilide + H2O -> benzyloxycarbonyl-Gly-Pro + 4-nitroaniline; gluten + H2O -> ? (determination of activity in a dynamic system that closely mimics the human gastrointestinal tract, overview); gluten peptides + H2O -> ? (determination of activity in a dynamic system that closely mimics the human gastrointestinal tract, overview)
pH optimum: 4.6 (assay at)
Temperature optimum: 37 °C (assay at)
Names used: post-proline cutting enzyme; prolyl endoprotease

Je, J.Y.; Kim, E.K.; Ahn, C.B.; Moon, S.H.; Jeon, B.T.; Kim, B.; Park, T.K.; Park, P.J. Sulfated chitooligosaccharides as prolyl endopeptidase inhibitor (2007), Int. J. Biol. Macromol., 41, 529-533.
Organisms: Elizabethkingia meningoseptica
Natural substrates and products: the enzyme is a proline-specific endopeptidase with a serine-type mechanism
Substrates and products: benzyloxycarbonyl-glycyl-l-prolyl-4-nitroanilide + H2O -> ?
Inhibitors (-): hetero-chitooligosaccharides (hetero-chitooligosaccharides with different degrees of sulfatization, or deacetylation, preparation and inhibitory potency, competitive enzyme inhibition, overview)
Ki: inhibition kinetics
Source tissue: commercial preparation
pH optimum: 7 (assay at)
Temperature optimum: 37 °C (assay at)
Application: drug development (the discovery of enzyme inhibitors can revert memory loss caused by amnesic compounds in humans, developing a enzyme inhibitor from carbohydrate based materials); pharmacology (the discovery of enzyme inhibitors can revert memory loss caused by amnesic compounds in humans, developing a enzyme inhibitor from carbohydrate based materials)
Names used: prolyl endopeptidase

Lee, H.S.; Kim, Y.J.; Cho, Y.; Kim, S.J.; Lee, J.H.; Kang, S.G. Characterization of prolyl oligopeptidase from hyperthermophilic archaeon Thermococcus sp. NA1 (2007), J. Biosci. Bioeng., 103, 221-228.
Organisms: Thermococcus onnurineus
Protein: Q2QC90 (isolated from the deep-sea hydrohermal vent area of the PACMANUS field in the East Manus Basin)
Reaction and mechanism: Hydrolysis of --Pro-/- and to a lesser extent --Ala-/- in oligopeptides (catalytic residues are Ser477, Asp559, and His591)
Substrates and products: N-succinyl-Ala-Pro-4-nitroanilide + H2O -> N-succinyl-Ala-Pro + 4-nitroaniline
KM: 0.4 mM for N-succinyl-Ala-Pro-4-nitroanilide (pH 7.5, 80°C, recombinant enzyme)
kcat: 22.2 s-1 for N-succinyl-Ala-Pro-4-nitroanilide (pH 7.5, 80°C, recombinant enzyme)
Subunits: monomer (1 * 70380, sequence calculation, 1 * 72000, recombinant enzyme, SDS-PAGE)
Molecular weight: 65000 Da (recombinant enzyme, gel filtration); 70380 Da (1 * 70380, sequence calculation, 1 * 72000, recombinant enzyme, SDS-PAGE); 72000 Da (1 * 70380, sequence calculation, 1 * 72000, recombinant enzyme, SDS-PAGE)
pH optimum: 7
pH range: 4-10
Temperature optimum: 80 °C (temperatures of 80-90°C activate the enzyme)
Temperature range: 30-100 °C (25% of maximal activity within the range of 30-50°C, and at 100°C)
pI: 4.98 (sequence calculaiton)
Thermal stability: 80 °C (23 h, 80% remaining activity); 90 °C (half-life is 3 h, loss of activity is due to autodegradation, not thermal inactivation, overview)
Cloning: DNA and amino acid sequence determination and anaylsis, expression of tagged enzyme in Escherichia coli strains DH5alpha and BL21
Purification: recombinant tagged enzyme from Escherichia coli strain BL21 by metal affinity chromatography
Names used: POP; TNA1_POP

Myoehaenen, T.T.; Venaelaeinen, J.I.; Garcia-Horsman, J.A.; Piltonen, M.; Maennistoe, P.T. Cellular and subcellular distribution of rat brain prolyl oligopeptidase and its association with specific neuronal neurotransmitters (2008), J. Comp. Neurol., 507, 1694-1708.
Organisms: Rattus norvegicus
Protein: male Wistar rats
Natural substrates and products: the enzyme is associated with cognitive functions and inositol 1,4,5-triphosphate signaling, and plays a role in modifying neuropeptide levels, overview
Substrates and products: the serine protease cleaves at the C-terminal side of proline residues and more slowly of alanine residues of peptides with no more than 30 amino acids
Localisation: cytosol; Golgi apparatus; membrane (plasma and intracellular membranes of neurons); cellular distribution, immunohistochemic analysis, overview; plasma membrane; rough endoplasmic reticulum
Source tissue: brain; cerebellum (in Purkinje cells); cerebral cortex (specific expression of POP in glutamatergic pyramidal neurons of the cerebral cortex, particularly in the primary motir and somatosensory cortices); hippocampus; hippocampus (in the CA1 field); hypothalamus; tissue distribution, immunohistochemic analysis, overview, no localization with astrocytes; neuron (in gamma-aminobutyratergic and cholinergic intermeurons of the thalamus and cortex, but not in the nigrostriatal dopaminergic neurons); striatum
Names used: POP